# TRPV4 (transient receptor potential cation channel subfamily V member 4)

Organism: Homo sapiens
Source: CollecTRI2
Regulator class: other regulator or complex
Content: signed links from curated resources and from text mining of abstracts (ExTRI2); counts in brackets are statements of an increase or a decrease

Activated targets (5):
- CCL7 (C-C motif chemokine ligand 7): GOA
- VCAM1 (vascular cell adhesion molecule 1): GOA
- TLR2 (toll like receptor 2): GOA
- TNF (tumor necrosis factor): GOA
- TIMP1 (TIMP metallopeptidase inhibitor 1): GOA

Repressed targets (8):
- CIDEA (cell death inducing DFFA like effector a): GOA
- ADRB3 (adrenoceptor beta 3): GOA
- PPARGC1A (PPARG coactivator 1 alpha): GOA, SIGNOR (0 up, 4 down); PMID 23021218
- UCP1 (uncoupling protein 1): GOA, SIGNOR (0 up, 4 down); PMID 23021218
- COX4I1 (cytochrome c oxidase subunit 4I1): GOA
- COX7A1 (cytochrome c oxidase subunit 7A1): GOA
- COX5A (cytochrome c oxidase subunit 5A): GOA
- PPARGC1B (PPARG coactivator 1 beta): GOA
